Pathway: glycine biosynthesis
Organism: Acinetobacter baumannii (strain ACICU)

Class: Amino-acid biosynthesis

Sub-pathway: glycine from L-serine
Step 1 of 1: Serine hydroxymethyltransferase, gene glyA (ACICU_02507), UniProt B2HUY9, EC 2.1.2.1
  (6R)-5,10-methylene-5,6,7,8-tetrahydrofolate + glycine + H2O = (6S)-5,6,7,8-tetrahydrofolate + L-serine [RHEA:15481]
  Cofactors: pyridoxal 5'-phosphate
  Location: Cytoplasm
  Function: Catalyzes the reversible interconversion of serine and glycine with tetrahydrofolate (THF) serving as the one-carbon carrier. This reaction serves as the major source of one-carbon groups required for the biosynthesis of purines, thymidylate, methionine, and other important biomolecules. Also exhibits THF-independent aldolase activity toward beta-hydroxyamino acids, producing glycine and aldehydes, via a retro-aldol mechanism.
  Evidence for the pathway: by sequence model
